Causal activity model. Organism: Homo sapiens.

1. trace-amine receptor activity, enabled by TAAR1 [direct assay: PMID 37935376, PMID 37963465]
   input: GNAS [PMID 37935376, PMID 37963465]
   occurs in: endomembrane system [PMID 11723224]
   part of: adenylate cyclase-activating G protein-coupled receptor signaling pathway [PMID 12719376, PMID 37963465]
   small-molecule activator (+): 2-phenylethanaminium
   directly positively regulates (+) step 2 (GNAS G protein activity) [direct assay: PMID 37963465]

2. G protein activity, enabled by GNAS [direct assay: PMID 17110384]
   occurs in: cytoplasmic side of plasma membrane [PMID 12135370]
   part of: adenylate cyclase-activating G protein-coupled receptor signaling pathway [PMID 17110384]
   directly positively regulates (+) step 3 (ADCY6 adenylate cyclase activity) [direct assay: PMID 17110384]

3. adenylate cyclase activity, enabled by ADCY6 [direct assay: PMID 17916776, PMID 23842570]
   output: 3',5'-cyclic AMP [PMID 17916776, PMID 23842570]
   part of: adenylate cyclase-activating G protein-coupled receptor signaling pathway [PMID 17110384]

Gene products: ADCY6, GNAS, TAAR1

Model: TAAR1-mediated signaling G-alpha-s ("stimulatory", activating adenylate cyclase) following activation by beta-phenylethylamine (Human).